L-serine biosynthesis in Xylella fastidiosa (strain 9a5c)

Class: Amino-acid biosynthesis

Sub-pathway: L-serine from 3-phospho-D-glycerate
Step 2 of 3: Phosphoserine aminotransferase, gene serC (XF_2326), UniProt Q9PB19, EC 2.6.1.52
  O-phospho-L-serine + 2-oxoglutarate = 3-phosphooxypyruvate + L-glutamate [RHEA:14329]
  4-(phosphooxy)-L-threonine + 2-oxoglutarate = (R)-3-hydroxy-2-oxo-4-phosphooxybutanoate + L-glutamate [RHEA:16573]
  Cofactors: pyridoxal 5'-phosphate
  Location: Cytoplasm
  Function: Catalyzes the reversible conversion of 3-phosphohydroxypyruvate to phosphoserine and of 3-hydroxy-2-oxo-4-phosphonooxybutanoate to phosphohydroxythreonine.
  Evidence for the pathway: by sequence model
